Gene cluster studied by experiment.
Organism: Roseburia inulinivorans DSM 16841
Genome: NZ_ACFY01000156.1, 29140-36513
Loci: ROSEINA2194_RS16655-ROSEINA2194_RS16680 (ROSEINA2194_03833-ROSEINA2194_03839)
Evidence: recombinant protein expression
PMID: 33439065

Genes in order:

ROSEINA2194_RS16655, 1-957 (-): signal transduction protein, PfkB
ROSEINA2194_RS16660, 1019-2536 (-): CAZyme, GH32
ROSEINA2194_RS16665, 2553-4223 (-): ABC transporter substrate-binding protein
ROSEINA2194_RS16675, 5154-6092 (-): transporter, TC 3.A.1.1.10
ROSEINA2194_RS16680, 6349-7374 (+): transcription factor, LacI,DBD-SUPERFAMILY + 0036955

The entry described above is fructan degradation locus of Roseburia inulinivorans DSM 16841 (PUL0632).